Pathway: eIF5A hypusination
Organism: Brassica napus (Rape)

Class: Protein modification

Member: Deoxyhypusine synthase, gene DHS, UniProt Q6RJS2, EC 2.5.1.46
  [eIF5A protein]-L-lysine + spermidine = [eIF5A protein]-deoxyhypusine + propane-1,3-diamine [RHEA:33299]
  Cofactors: NAD(+)
  Function: Catalyzes the NAD-dependent oxidative cleavage of spermidine and the subsequent transfer of the butylamine moiety of spermidine to the epsilon-amino group of a specific lysine residue of the eIF-5A precursor protein to form the intermediate deoxyhypusine residue. Also able to produce homospermidine from putrescine (By similarity).
